Reaction class: C1b-C2b:*-*:C1c+C5a-C2c+C5a; C1c-C2c:*-*:C1a+C1a+C1b-C1a+C1a+C2b
KEGG reaction class RC00246 (atom-type changes at the reaction centre, the different atoms and the matched atoms)

Substrate-product pairs
* 3-Methylbutanoyl-CoA / 3-Methylcrotonyl-CoA

Reactions
* 3-Methylbutanoyl-CoA + FAD <=> 3-Methylcrotonyl-CoA + FADH2 (R04095)
* 3-Methylbutanoyl-CoA + Electron-transferring flavoprotein <=> 3-Methylcrotonyl-CoA + Reduced electron-transferring flavoprotein (R04096)

Pathways
* Valine, leucine and isoleucine degradation (rn00280)
* Metabolic pathways (rn01100)

Orthologs
* acyl-CoA dehydrogenase [EC:1.3.8.7] (K00249)
* isovaleryl-CoA dehydrogenase [EC:1.3.8.4] (K00253)
